A glycan

Properties
Mass: 812.7
Composition: (GlcN)1 (GlcNAc)1 (L4-en-thrHexA)1 (LIdoA)1 (S)1

Name of this glycan: (GlcN)1 (GlcNAc)1 (L4-en-thrHexA)1 (LIdoA)1 (S)1
KEGG glycan G08857
